SCN8A
Type: protein
Organism: Homo sapiens
Identifier: Q9UQD0
Protein name: Sodium channel protein type 8 subunit alpha

Targets:
1. SCN8A up-regulates Action_potential (phenotype) (indirect). PMID 26043074
2. SCN8A up-regulates the quantity of sodium(1+) (chemical) by relocalization. PMID 27262167